MNXR204384: reaction in the MetaNetX namespace

Reaction: NADH + 2 Cob(II)alamin + H(+) = 2 Cob(I)alamin + NAD(+)
Mass and charge balanced.

The same reaction in each source database:
- VMH CBL2D: h + Nicotinamide adenine dinucleotide + 2 Cob(I)alamin => Nicotinamide adenine dinucleotide - reduced + 2 Cob(II)alamin
